ZNF200 (zinc finger protein 200)
Signalling relations curated in SPIKE. Organism: Homo sapiens.

- Interacts with: EHMT2 (Y2H) [PMID 17584299]